Regulon: citB regulon
Species: Bacillus subtilis 168
Database: SubtiWiki
Description: aconitase, trigger enzyme
Regulator gene: aconitate hydratase (bifunctional aconitase)
Function: TCA cycle
Locus: BSU_18000

Activated targets (4):
- gerE (BSU_28410), transcriptional regulator (LuxR-FixJ family): mRNA stability control
Operon citZ-icd-mdh
  - citZ (BSU_29140), citrate synthase II: mRNA stability control
  - icd (BSU_29130), isocitrate dehydrogenase: mRNA stability control
  - mdh (BSU_29120), malate dehydrogenase: mRNA stability control

Targets with no stated sign (8):
Operon qoxA-qoxB-qoxC-qoxD
  - qoxA (BSU_38170), cytochrome aa3 quinol oxidase (subunit II): translation control
  - qoxB (BSU_38160), cytochrome aa3 quinol oxidase (subunit I): translation control
  - qoxC (BSU_38150), cytochrome aa3 quinol oxidase (subunit III): translation control
  - qoxD (BSU_38140), cytochrome aa3 quinol oxidase (subunit IV): translation control
- feuA (BSU_01630), ABC transporter for the siderophores Fe-enterobactin and Fe-bacillibactin (binding protein) 28283524: translation control
- feuB (BSU_01620), ABC transporter for the siderophores Fe-enterobactin and Fe-bacillibactin (integral membrane protein): translation control
- ybbA (BSU_01600), enterobactin esterase 28283524: translation control
- feuC (BSU_01610), ABC transporter for the siderophores Fe-enterobactin and Fe-bacillibactin (integral membrane protein): translation control
